ModelSEED biochemistry: EC 3.3.2

71 reactions.

H2O + Cholesterol-5alpha,6beta-epoxide <=> 3beta,5alpha,6beta-Cholestanetriol
  rxn03279, rxn03279; EC 3.3.2.-
H2O + Phenanthrene-9,10-oxide <=> trans-9(S),10(S)-Dihydrodiolphenanthrene
  R05658, rxn03929; EC 3.3.2.-; KEGG R05658
H2O + 5,6-Epoxytetraene <=> LXA4
  R07031, rxn04838; EC 3.3.2.-; dG'0 3.8 +/- 0.7 kcal/mol (eQuilibrator); KEGG R07031
H2O + 5,6-Epoxytetraene <=> LXB4
  R07032, rxn04839; EC 3.3.2.-; dG'0 3.8 +/- 0.7 kcal/mol (eQuilibrator); KEGG R07032
H2O + Hepoxilin B3 <=> Trioxilin B3
  Hepoxilin B3 hydrolase, rxn04843; EC 3.3.2.-; dG'0 3.8 +/- 0.7 kcal/mol (eQuilibrator); KEGG R07037
H2O + 12(13)-EpOME <=> 12,13-DHOA
  12(13)-EpOME hydrolase, rxn04924; EC 3.3.2.-; KEGG R07121; MetaCyc RXN-12134
H2O + 9(10)-EpOME <=> 9,10-DHOA
  9(10)-EpOME hydrolase, rxn04925; EC 3.3.2.-; dG'0 3.8 +/- 0.7 kcal/mol (eQuilibrator); KEGG R07122
5,6beta-Epoxy-5beta-cholestane <=> 5alpha-Cholestan-5,6beta-diol
  rxn06787, rxn06787; EC 3.3.2.-; not balanced as written (CPDFORMERROR)
5,6beta-Epoxy-5alpha-cholestane <=> 5alpha-Cholestan-5,6beta-diol
  rxn06788, rxn06788; EC 3.3.2.-; not balanced as written (CPDFORMERROR)
H2O + 5,6beta-Epoxy-5beta-cholestane <=> 5alpha-Cholestan-5alpha,6beta-diol
  R04791, rxn11622; EC 3.3.2.-; KEGG R04791
H2O + 5,6alpha-Epoxy-5alpha-cholestane <=> 5alpha-Cholestan-5alpha,6beta-diol
  R04794, rxn11623; EC 3.3.2.-; KEGG R04794
Dihydroxycarbazepine => H2O + Carbamazepine epoxide
  R08314, rxn11842; EC 3.3.2.-; KEGG R08314
trans-4,5-Dihydroxy-4,5-dihydropyrene => H2O + Pyrene-4,5-oxide
  R09168, rxn16030; EC 3.3.2.-; KEGG R09168
Benzo[a]pyrene-trans-11,12-dihydrodiol => H2O + Benzo[a]pyrene-11,12-epoxide
  R09211, rxn16073; EC 3.3.2.-; KEGG R09211
H2O + 9,10-Epoxy-18-hydroxystearate <=> 9,10,18-Trihydroxystearate
  9,10-epoxy-18-hydroxystearate hydrolase, rxn16304; EC 3.3.2.-; dG'0 3.8 +/- 0.7 kcal/mol (eQuilibrator); KEGG R09464; MetaCyc RXN-1065
H2O + cis-9,10-Epoxystearic acid <=> 9,10-Dihydroxystearate
  9,10-epoxystearate hydrolase, rxn16305; EC 3.3.2.-; dG'0 3.8 +/- 0.7 kcal/mol (eQuilibrator); KEGG R09465; Rhea 45352, 45353, 45354, 45355
H2O + cis-9,10-Epoxystearic acid <=> 9,10-Dihydroxystearic acid
  9,10-epoxystearate hydrolase, rxn16306; EC 3.3.2.-; dG'0 3.8 +/- 0.7 kcal/mol (eQuilibrator); KEGG R09465; MetaCyc RXN-9806
H2O + cis-9,10-Epoxystearic acid <=> (9S,10S)-9,10-Dihydroxyoctadecanoate
  9,10-epoxystearate hydrolase, rxn16307; EC 3.3.2.-; dG'0 3.8 +/- 0.7 kcal/mol (eQuilibrator); KEGG R09465
H2O + 9,10-Epoxy-18-hydroxystearate <=> 9,10,18-Trihydroxystearate
  RXN-1065.v, rxn21003; EC 3.3.2.-; dG'0 3.8 +/- 0.7 kcal/mol (eQuilibrator); KEGG R09464; MetaCyc RXN-1065; also called 9,10-epoxy-18-hydroxystearate hydrolase; obsolete duplicate of rxn16304, rxn30773
H2O + cis-9,10-Epoxystearic acid <=> 9,10-Dihydroxystearic acid
  RXN-9806.v, rxn25852; EC 3.3.2.-; dG'0 3.8 +/- 0.7 kcal/mol (eQuilibrator); KEGG R09465; MetaCyc RXN-9806; also called 9,10-epoxystearate hydrolase; obsolete duplicate of rxn16306
H2O + 9,10-Epoxy-18-hydroxystearate <=> 9,10,18-Trihydroxystearate
  RXN-1065, rxn30773; EC 3.3.2.-; dG'0 3.8 +/- 0.7 kcal/mol (eQuilibrator); KEGG R09464; MetaCyc RXN-1065; also called 9,10-epoxy-18-hydroxystearate hydrolase; obsolete duplicate of rxn16304, rxn21003
H2O + 7,8-epoxy-17S-hydroxy-docosahexaenoate <=> Resolvin D2
  unnamed reaction, rxn41464; EC 3.3.2.-; dG'0 3.8 +/- 0.7 kcal/mol (eQuilibrator); MetaCyc RXN66-516
H2O + Isochorismate => Pyruvate + 2,3-Dihydroxy-2,3-dihydrobenzoate
  Isochorismate pyruvate-hydrolase, rxn02177; EC 3.3.2.1; dG'0 -10.5 +/- 0.7 kcal/mol (eQuilibrator); KEGG R03037; MetaCyc ISOCHORMAT-RXN; Rhea 11112, 11113, 11114, 11115; also called 2,3-dihydro-2,3-dihydroxybenzoate synthase; 2,3-dihydroxy-2,3-dihydrobenzoate synthase; 2,3-dihydroxy-2,3-dihydrobenzoic synthase; isochorismatase
H2O + Isochorismate <=> Pyruvate + 2,3-Dihydro-2,3-dihydroxybenzoate
  isochorismatase, rxn30034; EC 3.3.2.1; BiGG ICHORT
H2O + 1-Alkenylglycerophosphocholine <=> Glycerophosphocholine + RCHO
  1-(1-Alkenyl)-sn-glycero-3-phosphocholine aldehydohydrolase, rxn06232; EC 3.3.2.2; KEGG R02745; not balanced as written (MI:C:-1/H:-2)
H2O + 1-Alkenylglycerophosphocholine <=> Glycerophosphocholine + Aldehydes
  1-(1-alkenyl)-sn-glycero-3-phosphocholine aldehydohydrolase, rxn18022; EC 3.3.2.2; MetaCyc 3.3.2.2-RXN; also called alkenylglycerophosphocholine hydrolase; lysoplasmalogenase; not balanced as written (MI:C:-1/H:-2)
H2O + 1-Alkenylglycerophosphoethanolamines <=> Glycerophosphoethanolamine + Fatty-Aldehydes
  unnamed reaction, rxn46101; EC 3.3.2.2; MetaCyc 3.3.2.5-RXN; not balanced as written (MI:C:-1/H:-2)
H2O + Epoxide <=> glycols + Glycols
  Epoxide hydrolase, rxn27849; EC 3.3.2.3; also called Arene-oxide hydratase; Epoxide hydratase; not balanced as written (CPDFORMERROR)
H2O + trans-2,3-Epoxysuccinate <=> meso-Tartrate
  trans-2,3-Epoxysuccinate hydrolase, rxn01849; EC 3.3.2.4; KEGG R02547; MetaCyc TRANS-EPOXYSUCCINATE-HYDROLASE-RXN; Rhea 20740, 20741, 20742, 20743; also called tartrate epoxydase; trans-epoxysuccinate hydratase; trans-epoxysuccinate hydrolase
H2O + 1-Alkenylglycerophosphoethanolamine <=> Glycerophosphoethanolamine + RCHO
  1-(1-Alkenyl)-sn-glycero-3-phosphoethanolamine aldehydohydrolase, rxn06374; EC 3.3.2.5; KEGG R03415; not balanced as written (MI:C:-1/H:-2)
H2O + 1-Alkenylglycerophosphoethanolamines <=> Glycerophosphoethanolamine + Aldehydes
  alkenylglycerophosphoethanolamine hydrolase, rxn18023; EC 3.3.2.5; MetaCyc 3.3.2.5-RXN; also called 1-(1-alkenyl)-sn-glycero-3-phosphoethanolamine aldehydohydrolase; not balanced as written (MI:C:-1/H:-2)
H2O + LTA4 <=> Leukotriene B4
  (7E,9E,11Z,14Z)-(5S,6S)-5,6-Epoxyicosa-7,9,11,14-tetraenoate hydrolase, rxn02192; EC 3.3.2.6; dG'0 3.8 +/- 0.7 kcal/mol (eQuilibrator); KEGG R03057; MetaCyc LEUKOTRIENE-A4-HYDROLASE-RXN; Rhea 22324, 22325, 22326, 22327; also called (7E,9E,11Z,14Z)-(5S,6S)-5,6-Epoxyicosa-7,9,11,14-tetraenoate; LTA4 hydrolase; LTA4H; hydrolase
H2O + Hepoxilin A3 <=> Trioxilin A3
  (5Z,9E,14Z)-(8xi,11R,12S)-11,12-Epoxy-8-hydroxyicosa-5,9,14-trienoate hydrolase, rxn03161; EC 3.3.2.7; dG'0 3.8 +/- 0.7 kcal/mol (eQuilibrator); KEGG R04609; MetaCyc HEPOXILIN-EPOXIDE-HYDROLASE-RXN; also called (5Z,9E,14Z)-(8xi,11R,12S)-11,12-Epoxy-8-hydroxyicosa-5,9,14-; hepoxilin A3 hydrolase; hepoxilin epoxide hydrolase; hepoxilin-epoxide hydrolase
H2O + (5Z,9E,14Z)-(11S,12S)-11,12-Epoxy-8-hydroxyeicosa-5,9,14-trienoic acid <=> (5Z,9E,14Z)-(11R,12S)-8,11,12-Trihydroxyeicosa-5,9,14-trienoic acid
  Hepoxilin A3 hydrolase, rxn35582; EC 3.3.2.7; dG'0 3.8 +/- 0.7 kcal/mol (eQuilibrator); KEGG R07036; Rhea 50896, 50897, 50898, 50899
H2O + Limonene oxide <=> Limonene-1,2-diol
  limonene-1,2-epoxide hydrolase, rxn04034; EC 3.3.2.8; KEGG R05784
H2O + (4S)-Limonene-1,2-epoxide <=> (1R,2R,4S)-Limonene-1,2-diol
  limonene-1,2-epoxide hydrolase, rxn16224; EC 3.3.2.8; KEGG R09387
H2O + 4R-Limonene-1-2-epoxides <=> Limonene-1,2-diol
  (4R)-limonene-1,2-epoxide hydrolase, rxn18024; EC 3.3.2.8; MetaCyc 3.3.2.8-RXN
H2O + (+)-(1S,4R)-limonene-1,2- epoxide <=> Limonene-1,2-diol
  (+)-(1S,4R)-limonene-1,2- epoxide hydrolase, rxn18025; EC 3.3.2.8; MetaCyc RXN-9464
H2O + Limonene-1-2-epoxides <=> Limonene-1-2-diols
  limonene-1,2-epoxide hydrolase, rxn25554; EC 3.3.2.8; MetaCyc RXN-9412; also called 1,2-epoxymeth-8-ene hydrolase; limonene oxide hydrolase
H2O + 4S-limonene-1-2-epoxides <=> (1R,2R,4S)-Limonene-1,2-diol
  (4S)-limonene-1,2-epoxide hydrolase, rxn25555; EC 3.3.2.8; MetaCyc RXN-9413
H2O + (1R,2S)-Naphthalene epoxide <=> 1,2-Dihydronaphthalene-1,2-diol
  (1R,2S)-naphthalene 1,2-oxide hydrolase, rxn04820; EC 3.3.2.9; KEGG R07013
H2O + (1S,2R)-Naphthalene epoxide <=> 1,2-Dihydronaphthalene-1,2-diol
  (1S,2R)-naphthalene 1,2-oxide hydrolase, rxn04821; EC 3.3.2.9; KEGG R07014
H2O + 1-Nitronaphthalene-5,6-oxide <=> 1,2-Dihydro-5-nitro-1,2-naphthalenediol
  1-nitronaphthalene-5,6-oxide hydrolase, rxn04834; EC 3.3.2.9; KEGG R07027
H2O + Bromobenzene-3,4-oxide <=> Bromobenzene-3,4-dihydrodiol
  bromobenzene-3,4-oxide hydrolase, rxn04874; EC 3.3.2.9; KEGG R07071
H2O + Bromobenzene-2,3-oxide <=> Bromobenzene-2,3-dihydrodiol
  bromobenzene-2,3-oxide hydrolase, rxn04875; EC 3.3.2.9; KEGG R07072
H2O + Benzo[a]pyrene-7,8-oxide <=> Benzo[a]pyrene-7,8-diol
  benzo[a]pyrene-7,8-oxide hydrolase, rxn04885; EC 3.3.2.9; KEGG R07082
H2O + cis-Stilbene oxide <=> (+)-(1R,2R)-1,2-Diphenylethane-1,2-diol
  cis-stilbene-oxide hydrolase, rxn07444; EC 3.3.2.9; dG'0 3.8 +/- 0.7 kcal/mol (eQuilibrator); KEGG R07627; MetaCyc 3.3.2.9-RXN; Rhea 23900, 23901, 23902, 23903; also called arene-oxide hydratase (ambiguous); aryl epoxide hydrase (ambiguous); benzo(a)pyrene-4,5-epoxide hydratase; benzo[a]pyrene-4,5-oxide hydratase
cis-1,2-Dihydronaphthalene-1,2-diol => H2O + (1R,2S)-Naphthalene epoxide
  (1R,2S)-naphthalene 1,2-oxide hydrolase, rxn15643; EC 3.3.2.9; KEGG R07013
trans-1,2-Dihydronaphthalene-1,2-diol => H2O + (1R,2S)-Naphthalene epoxide
  (1R,2S)-naphthalene 1,2-oxide hydrolase, rxn15644; EC 3.3.2.9; KEGG R07013
H2O + (1S,2R)-Naphthalene epoxide <=> cis-1,2-Dihydronaphthalene-1,2-diol
  (1S,2R)-naphthalene 1,2-oxide hydrolase, rxn15645; EC 3.3.2.9; KEGG R07014
H2O + (1S,2R)-Naphthalene epoxide <=> trans-1,2-Dihydronaphthalene-1,2-diol
  (1S,2R)-naphthalene 1,2-oxide hydrolase, rxn15646; EC 3.3.2.9; KEGG R07014
H2O + Benzo[a]pyrene-7,8-oxide <=> Benzo[a]pyrene-cis-7,8-dihydrodiol
  benzo[a]pyrene-7,8-oxide hydrolase, rxn15651; EC 3.3.2.9; KEGG R07082
Aflatoxin B1 diol => H2O + Aflatoxin B1-exo-8,9-epoxide
  epoxide hydrolase, rxn16247; EC 3.3.2.9; KEGG R09410
H2O + 1a,11b-Dihydro-4,9-dimethylbenz[a]anthra[3,4-b]oxirene <=> trans-3,4-Dihydro-3,4-dihydroxy-7,12-dimethylbenz[a]anthracene
  microsomal epoxide hydrolase, rxn16254; EC 3.3.2.9; KEGG R09417
trans-5,6-Dihydro-5,6-dihydroxy-7,12-dimethylbenz[a]anthracene => H2O + 7,12-Dimethylbenz[a]anthracene 5,6-oxide
  microsomal epoxide hydrolase, rxn16280; EC 3.3.2.9; KEGG R09443
H2O + (1S,2R)-Naphthalene epoxide <=> 1,2-Dihydronaphthalene-1,2-diol
  (1S,2R)-naphthalene 1,2-oxide hydrolase, rxn32737; EC 3.3.2.9; KEGG R07014; obsolete duplicate of rxn04821
2-[({[4-({1-[5-(4-methoxyphenyl)-1,3,4-oxadiazole-2-yl}oxy)phenyl]methyl}(methyl)amino)methyl]-2-methylpropane-1,3-diol => H2O + {[4-({1-[5-(4-methoxyphenyl)-1,3,4-oxadiazole-2-carbonyl]azetidin-3-yl}oxy)phenyl]methyl}(methyl)[(3-methyloxetan-3-yl)methyl]amine
  unnamed reaction, rxn40869; EC 3.3.2.9; MetaCyc RXN-19328
H2O + Ethylene oxide <=> 1,2-Ethanediol
  ethylene oxide hydrolase, rxn04074; EC 3.3.2.10; KEGG R05842
H2O + 14,15-EET <=> 14,15-DHET
  14,15-EET hydrolase, rxn04911; EC 3.3.2.10; dG'0 3.8 +/- 0.7 kcal/mol (eQuilibrator); KEGG R07108; MetaCyc RXN-23426; Rhea 44040, 44041, 44042, 44043
H2O + 11,12-EET <=> 11,12-DHET
  11,12-EET hydrolase, rxn04912; EC 3.3.2.10; dG'0 3.8 +/- 0.7 kcal/mol (eQuilibrator); KEGG R07109; MetaCyc RXN-23425; Rhea 44044, 44045, 44046, 44047
H2O + 8,9-EET <=> 8,9-DHET
  8,9-EET hydrolase, rxn04913; EC 3.3.2.10; dG'0 3.8 +/- 0.7 kcal/mol (eQuilibrator); KEGG R07110; MetaCyc RXN-23424; Rhea 44048, 44049, 44050, 44051
H2O + 5,6-EET <=> 5,6-DHET
  5,6-EET hydrolase, rxn04914; EC 3.3.2.10; dG'0 3.8 +/- 0.7 kcal/mol (eQuilibrator); KEGG R07111; MetaCyc RXN-23422
H2O + 2 H+ + Epoxide <=> Glycol
  epoxide hydrolase, rxn06254; EC 3.3.2.10; KEGG R02822; not balanced as written (MI:R:-2|CI:-2)
H2O + epoxides <=> glycols
  sEH, rxn18021; EC 3.3.2.10; MetaCyc 3.3.2.10-RXN; also called arene-oxide hydratase (ambiguous); aryl epoxide hydrase (ambiguous); epoxide hydrase (ambiguous); epoxide hydratase (ambiguous)
H2O + 9,10-epoxyoctadeca-12,15-dienoate <=> 9,10-dihydroxyoctadeca-12,15-dienoate
  RXN-12141.c, rxn22461; EC 3.3.2.10; dG'0 3.8 +/- 0.7 kcal/mol (eQuilibrator); MetaCyc RXN-12141
H2O + Cholesterol-5beta,6beta-epoxide <=> 3beta,5alpha,6beta-Cholestanetriol
  5,6beta-epoxy-5beta-cholestan-3beta-ol hydrolase, rxn03278; EC 3.3.2.11; KEGG R04792; MetaCyc RXN-8651; Rhea 15113, 15114, 15115, 15116; also called 5,6alpha-epoxy-5alpha-cholestan-3beta-ol hydrolase; ChEH; cholesterol-5,6-oxide hydrolase; cholesterol-epoxide hydrolase
H2O + Cholesterol-5alpha,6alpha-epoxide <=> 3beta,5alpha,6beta-Cholestanetriol
  5,6alpha-epoxy-5alpha-cholestan-3beta-ol hydrolase, rxn07428; EC 3.3.2.11; KEGG R07597; MetaCyc RXN-8650; Rhea 11964, 11965, 11966, 11967; also called ChEH; cholesterol-5,6-oxide hydrolase; cholesterol-epoxide hydrolase
3-Oxo-5,6-dehydrosuberyl-CoA semialdehyde => H2O + 2-Oxepin-2(3H)-ylideneacetyl-CoA
  2-oxepin-2(3H)-ylideneacetyl-CoA hydrolyase, rxn16677; EC 3.3.2.12, 3.7.1.16; KEGG R09836; MetaCyc RXNMETA-12671; also called oxepin-CoA hydrolase; paaZ (gene name)
H2O + Chorismate => Pyruvate + (4R,5R)-4,5-Dihydroxycyclohexa-1(6),2-diene-1-carboxylate
  chorismate pyruvate-hydrolase, rxn40341; EC 3.3.2.13; dG'0 -10.2 +/- 0.7 kcal/mol (eQuilibrator); KEGG R10583; MetaCyc RXN-14939; Rhea 38319, 38320, 38321, 38322
H2O + 1-methoxy-2,4-dinitrobenzene <=> H+ + Methanol + 2,4-Dinitrophenol
  unnamed reaction, rxn44896; EC 3.3.2.14; MetaCyc RXN-16303; Rhea 44636, 44637, 44638, 44639
H2O + 2-amino-2-deoxyisochorismic acid => Pyruvate + trans-2,3-dihydro-3-hydroxyanthranilic acid
  RXN-9030.c, rxn13823; EC 3.3.2.15; dG'0 -10.7 +/- 0.8 kcal/mol (eQuilibrator); MetaCyc RXN-9030; Rhea 49456, 49457, 49458, 49459